Map: Thyroid cancer
KEGG network variation map nt06274, Homo sapiens
Category: Disease view; Cancer

## Members
* EGF-EGFR-RAS-ERK signaling pathway (N00001): EGF -> EGFR -> GRB2 -> SOS -> RAS -> RAF -> MEK -> ERK -> CCND1
* TRK fusion kinase to RAS-ERK signaling pathway (N00009): TRK* -> RAS -> RAF -> MEK -> ERK
* RET fusion kinase to RAS-ERK signaling pathway (N00008): RET* -> RAS -> RAF -> MEK -> ERK
* Mutation-activated KRAS/NRAS to ERK signaling pathway (N00012): (KRAS*,NRAS*) -> RAF -> MEK -> ERK -> CCND1
* Mutation-activated BRAF to ERK signaling pathway (N00013): BRAF* -> MEK -> ERK
* Wnt signaling pathway (N00056): WNT -> (FZD+LRP5/6) -> (DVL+FRAT) -| (GSK3B+AXIN+APC) -| CTNNB1 -> TCF/LEF => (MYC,CCND1)
* CDH1-reduced expression to beta-catenin signaling pathway (N00061): CDH1* // CTNNB1 -> TCF/LEF => (MYC,CCND1)
* Mutation-inactivated TP53 to transcription (N00115): TP53* // (CDKN1A,GADD45,BAX,BAK1,DDB2,POLK)
* PAX8-PPARG fusion to PPARG-mediated transcription (N00126): PAX8-PPARG -| (RXR+PPARG)

## Diseases
* Thyroid cancer (H00032)

## Cross-references
* PATH: hsa05216
